One subsystem of iMM904, a genome-scale metabolic model of Saccharomyces cerevisiae S288C: 24 reactions and 13 genes.

- H2O + NAD+ -> AMP + 2 H+ + NMN in the peroxisome/glyoxysome. NAD diphosphatase  peroxisomal (EC 3.6.1.22, 3.6.1.9), encoded by NPY1 [YGL067W].
- ATP + NAD+ -> ADP + H+ + NADP+ in the cytosol. NAD kinase (EC 2.7.1.23), encoded by UTR1 [YJR049C] or YEF1 [YEL041W] or POS5 [YPL188W].
- ATP + NAD+ -> ADP + H+ + NADP+ in the mitochondria. NAD kinase  mitochondrial (EC 2.7.1.23), encoded by YEF1 [YEL041W] or UTR1 [YJR049C] or POS5 [YPL188W].
- H2O + NAD+ -> ADPribose + H+ + Nicotinamide in the cytosol. NAD nucleosidase (EC 3.5.1.-, 3.2.2.5, 3.2.2.6), no gene assigned.
- H2O + Nicotinamide <-> Nicotinate + Ammonium in the cytosol. Nicotinamidase (EC 3.5.1.19), encoded by PNC1 [YGL037C].
- H+ + Nicotinate + 5-Phospho-alpha-D-ribose 1-diphosphate -> Nicotinate D-ribonucleotide + Diphosphate in the cytosol. NAPRTase (rev) (EC 2.4.2.11), encoded by NPT1 [YOR209C].
- ATP + H+ + Nicotinate D-ribonucleotide -> Deamino-NAD+ + Diphosphate in the cytosol. Nicotinate-nucleotide adenylyltransferase (EC 2.7.7.18, 2.7.7.1), encoded by NMA1 [YLR328W].
- ATP + Deamino-NAD+ + Ammonium -> AMP + H+ + NAD+ + Diphosphate in the cytosol. NAD synthase (nh3) (EC 6.3.5.1, 6.3.1.5), encoded by QNS1 [YHR074W].
- S-Adenosyl-L-methionine + Nicotinamide -> 1 Methylnicotinamide + S-Adenosyl-L-homocysteine in the cytosol. Nicotinamide N methyltransferase (EC 2.1.1.1), encoded by NNT1 [YLR285W].
- Phosphate + N Ribosylnicotinamide <-> H+ + Nicotinamide + Alpha-D-Ribose 1-phosphate in the cytosol. Purine nucleoside phosphorylase (EC 2.4.2.1), no gene assigned.
- H2O + NAD+ -> ADPribose + H+ + Nicotinamide in the mitochondria. NAD nucleosidase  mitochondrial (EC 3.5.1.-, 3.2.2.5, 3.2.2.6), no gene assigned.
- H2O + Nicotinamide <-> Nicotinate + Ammonium in the mitochondria. Nicotinamidase  reversible  mitochondrial (EC 3.5.1.19), encoded by PNC1 [YGL037C].
- H+ + Nicotinate + 5-Phospho-alpha-D-ribose 1-diphosphate -> Nicotinate D-ribonucleotide + Diphosphate in the mitochondria. NAPRTase  mitochondrial (EC 2.4.2.11), encoded by NPT1 [YOR209C].
- ATP + H+ + Nicotinate D-ribonucleotide -> Deamino-NAD+ + Diphosphate in the mitochondria. Nicotinate nucleotide adenylyltransferase  mitochondrial (EC 2.7.7.18, 2.7.7.1), encoded by NMA1 [YLR328W].
- H2O + NADP+ -> NAD+ + Phosphate in the cytosol. NADP phosphatase (EC 3.1.3.2, 3.1.3.-, 3.1.3.1), no gene assigned.
- H2O + NADP+ -> NAD+ + Phosphate in the mitochondria. NADP phosphatase (EC 3.1.3.2, 3.1.3.-, 3.1.3.1), no gene assigned.
- ATP + Deamino-NAD+ + Ammonium -> AMP + H+ + NAD+ + Diphosphate in the nucleus. NAD synthase  nh3   nuclear (EC 6.3.5.1, 6.3.1.5), encoded by QNS1 [YHR074W].
- ATP + H+ + NMN -> NAD+ + Diphosphate in the mitochondria. Nicotinamide nucleotide adenylyltransferase  mitochondrial (EC 2.7.7.18, 2.7.7.1), encoded by NMA1 [YLR328W].
- 2 H+ + 5-Phospho-alpha-D-ribose 1-diphosphate + Quinolinate -> CO2 + Nicotinate D-ribonucleotide + Diphosphate in the cytosol. Nicotinate-nucleotide diphosphorylase (carboxylating) (EC 2.4.2.19), encoded by BNA6 [YFR047C].
- 2 H+ + 5-Phospho-alpha-D-ribose 1-diphosphate + Quinolinate -> CO2 + Nicotinate D-ribonucleotide + Diphosphate in the mitochondria. Nicotinate nucleotide diphosphorylase  carboxylating   mitochondrial (EC 2.4.2.19), encoded by BNA6 [YFR047C].
- ATP + N Ribosylnicotinamide -> ADP + H+ + NMN in the cytosol. Ribosylnicotinamide kinase (EC 2.7.1.22), encoded by NRK1 [YNL129W].
- ATP + H+ + NMN -> NAD+ + Diphosphate in the cytosol. Nicotinamide-nucleotide adenylyltransferase (EC 2.7.7.18, 2.7.7.1), encoded by NMA2 [YGR010W].
- Adenosine + Phosphate <-> Adenine + Alpha-D-Ribose 1-phosphate in the mitochondria. Purine nucleoside phosphorylase  Adenosine   mitochondrial (EC 2.4.2.1), encoded by PNP1 [YLR209C].
- Guanosine + Phosphate <-> Guanine + Alpha-D-Ribose 1-phosphate in the mitochondria. Purine nucleoside phosphorylase  Guanosine   mitochondrial (EC 2.4.2.15, 2.4.2.1), encoded by PNP1 [YLR209C].

Subsystem: NAD Biosynthesis